Complex: DNA synthesome complex, breast cancer cells
Species: Homo sapiens
Database: CORUM
Description: DNA polymerases alpha and delta, DNA primase, RF-C, as well as proliferating cell nuclear antigen (PCNA), tightly associate with each other in the complex, whereas DNA polymerase epsilon, PARP, and several other components were found to interact with the synthesome via a direct contact with only PCNA or DNA polymerase alpha. Since the authors did not specify PARP, we used isoform PARP1.
Functions: nucleus; DNA replication
Drugs: Synthetic activity of synthesome-mediated in vitro SV40 origin-dependent DNA synthesis is inhibited by addition of gemcitabine (dFdC) and cytarabine (araC) (PMID: 10755321).
Cell line: breast cancer cells
Purification: anti bait coimmunoprecipitation; cosedimentation through density gradient; ion exchange chromatography
Reference: PMID 9563011

Subunits (20):
- LIG1 (DNA ligase 1): DNA ligase 1
- PARP1 (poly(ADP-ribose) polymerase 1): Poly [ADP-ribose] polymerase 1
- PCNA (proliferating cell nuclear antigen): Proliferating cell nuclear antigen
- POLA1 (DNA polymerase alpha 1, catalytic subunit): DNA polymerase alpha catalytic subunit
- POLA2 (DNA polymerase alpha 2, accessory subunit): DNA polymerase alpha subunit B
- POLD1 (DNA polymerase delta 1, catalytic subunit): DNA polymerase delta catalytic subunit
- POLD2 (DNA polymerase delta 2, accessory subunit): DNA polymerase delta subunit 2
- POLD3 (DNA polymerase delta 3, accessory subunit): DNA polymerase delta subunit 3
- POLD4 (DNA polymerase delta 4, accessory subunit): DNA polymerase delta subunit 4
- POLE (DNA polymerase epsilon, catalytic subunit): DNA polymerase epsilon catalytic subunit A
- POLE2 (DNA polymerase epsilon 2, accessory subunit): DNA polymerase epsilon subunit 2
- POLE3 (DNA polymerase epsilon 3, accessory subunit): DNA polymerase epsilon subunit 3
- POLE4 (DNA polymerase epsilon 4, accessory subunit): DNA polymerase epsilon subunit 4
- PRIM1 (DNA primase subunit 1): DNA primase small subunit
- PRIM2 (DNA primase subunit 2): DNA primase large subunit
- RFC1 (replication factor C subunit 1): Replication factor C subunit 1
- RFC2 (replication factor C subunit 2): Replication factor C subunit 2
- RFC3 (replication factor C subunit 3): Replication factor C subunit 3
- RFC4 (replication factor C subunit 4): Replication factor C subunit 4
- RFC5 (replication factor C subunit 5): Replication factor C subunit 5
